Larocque2014 - Metabolic reconstruction of Clostridium difficile pathogenic strain 630 (iMLTC806cdf) (BioModels MODEL1409240004): Glycine, serine and threonine metabolism
Organism: Clostridioides difficile 630
25 reactions.

- ATP + L-aspartate -> ADP + L-aspartyl-4-phosphate in the cytosol. aspartate kinase (EC 2.7.2.4), no gene assigned.
- H+ + NADPH + L-aspartyl-4-phosphate -> phosphate + NADP+ + L-aspartate-semialdehyde in the cytosol. aspartate-semialdehyde dehydrogenase (EC 1.2.1.11), no gene assigned.
- H+ + NADPH + L-aspartate-semialdehyde -> NADP+ + L-homoserine in the cytosol. homoserine dehydrogenase (NADP+) (EC 1.1.1.3), no gene assigned.
- ATP + L-homoserine -> ADP + O-phospho-L-homoserine in the cytosol. homoserine kinase (EC 2.7.1.39), no gene assigned.
- H2O + O-phospho-L-homoserine -> phosphate + L-threonine in the cytosol. threonine synthase (EC 4.2.3.1), no gene assigned.
- L-threonine -> glycine + acetaldehyde in the cytosol. threonine aldolase (EC 4.1.2.5), no gene assigned.
- glycine + H-Gcv-protein-(lipoyl)lysine -> CO2 + H-protein-S-(aminomethyldihydrolipoyl)lysine in the cytosol. Glycine dehydrogenase (aminomethyl-transferring) (EC 1.4.4.2), no gene assigned.
- tetrahydrofolate + L-serine <-> H2O + 5,10-methylenetetrahydrofolate + glycine in the cytosol. glycine hydroxymethyltransferase (EC 2.1.2.1), no gene assigned.
- succinyl-CoA + glycine <-> CoA + CO2 + 5-aminolevulinate in the cytosol. succinyl-CoA:glycine C-succinyltransferase (EC 2.3.1.37), no gene assigned.
- NAD+ + L-threonine -> NADH + H+ + 2-amino-3-oxobutanoate in the cytosol. L-threonine:NAD+ oxidoreductase (EC 1.1.1.103), no gene assigned.
- CoA + 2-amino-3-oxobutanoate -> acetyl-CoA + glycine in the cytosol. 2-amino-3-oxobutanoate CoA-ligase (EC 2.3.1.29), no gene assigned.
- L-threonine -> ammonia + 2-oxobutanoate in the cytosol. L-threonine dehydratase (EC 4.3.1.19), no gene assigned.
- NADH + H+ + L-aspartate-semialdehyde -> NAD+ + L-homoserine in the cytosol. homoserine dehydrogenase (NAD+) (EC 1.1.1.3), no gene assigned.
- H2O + cys-gly -> glycine + L-cysteine in the cytosol. L-cysteinylglycine dipeptidase (EC 3.4.11.1), no gene assigned.
- NADP+ + choline -> H+ + NADPH + betaine aldehyde in the cytosol. choline dehydrogenase (NADP+) (EC 1.1.99.1), no gene assigned.
- H2O + NAD+ + betaine aldehyde -> NADH + 2 H+ + glycine betaine in the cytosol. betaine aldehyde:NAD+ oxidoreductase (EC 1.2.1.8), no gene assigned.
- H2O + 2-O-(6-phospho-alpha-D-mannosyl)-D-glycerate <-> D-mannose 6-phosphate + D-glycerate in the cytosol. 2-O-(6-phospho-alpha-D-mannosyl)-D-glycerate 6-phosphomannohydrolase (EC 3.2.1.170), no gene assigned.
- ATP + D-glycerate -> ADP + 3-phospho-D-glycerate in the cytosol. glycerate kinase (EC 2.7.1.31), no gene assigned.
- NAD+ + 3-phospho-D-glycerate -> NADH + H+ + 3-phospho-hydroxypyruvate in the cytosol. phosphoglycerate dehydrogenase (EC 1.1.1.95), no gene assigned.
- L-glutamate + 3-phospho-hydroxypyruvate -> 2-oxoglutarate + 3-phospho-L-serine in the cytosol. 3-phospho-L-serinephosphoserine transaminase (EC 2.6.1.52), no gene assigned.
- H2O + 3-phospho-L-serine -> phosphate + L-serine in the cytosol. phosphoserine phosphatase (EC 3.1.3.3), no gene assigned.
- L-serine <-> D-serine in the cytosol. serine racemase (EC 5.1.1.18), no gene assigned.
- D-serine -> pyruvate + ammonia in the cytosol. D-serine ammonia-lyase (EC 4.3.1.18), no gene assigned.
- L-serine -> pyruvate + ammonia in the cytosol. L-serine ammonia-lyase (EC 4.3.1.17), no gene assigned.
- NAD+ + choline -> NADH + H+ + betaine aldehyde in the cytosol. choline dehydrogenase (NAD+) (EC 1.1.99.1), no gene assigned.